Automatic matches of the figure's words to Homo sapiens gene names (unchecked): CPM, WDTC1

Caption: Genes coding for plant fiber degrading enzymes are enriched in the Treponema-abundant, LF-associated WLG enterotype 2, while genes encoding enzymes involved in fucose degradation are elevated in the Prevotella-abundant enterotype 3. Box-and-whiskers plots showing the relative abundance (in counts per million sequences, cpm) of a endoglucanase, b cellodextrinase, c alpha-glucuronidase, d ligninase, and e xyloglucanase (identified by HUMAnN2 analysis) in WLG enterotypes 1 (n = 5), 2 (n = 5), 3 (n = 5) and 4 (n = 4). f Schematic of the pathway for fucose degradation, along with box-and-whiskers plots showing the relative abundance (in counts per million sequences, cpm) of genes (identified by HUMAnN2 analysis) encoding the enzymes or transporter in samples from WLG enterotypes 1 (n = 5), 2 (n = 5), 3 (n = 5) and 4 (n = 4). Two-tailed P-values from Mann–Whitney tests are indicated. NS not significant at α = 0.05
Paper: Gut microbiomes of wild great apes fluctuate seasonally in response to diet. Allison L. Hicks, et al. Nat Commun. 2018;9:1786. PMC5934369, F8
Pathway figure: Genes coding for plant fiber degrading enzymes are enriched in the Treponema-abundant, LF-associated WLG enterotype 2, while genes encoding enzymes involved in fucose degradation are elevated in the Prevotella-abundant enterotype 3
